Organism: Homo sapiens

Complexes listed under this subunit:
- [this subunit] x2 [PDB; PDB:7plp, PDB:7ban, PDB:7bam]

Subunit: TENM4